Receptor: Acvr1+Acvr2b
Organism: Mus musculus

Ligands in cell-cell communication lists:
- Bmp5 (Bone morphogenetic protein 5): listed by CellChatDB v2, LIANA mouse consensus; BMP signalling; secreted signaling; KEGG: mmu04350; PMID 26893264
- Bmp6 (Bone morphogenetic protein 6): listed by CellChatDB v2, LIANA mouse consensus; BMP signalling; secreted signaling; KEGG: mmu04350; PMID 26893264
- Bmp7 (Bone morphogenetic protein 7): listed by CellChatDB v2, LIANA mouse consensus; BMP signalling; secreted signaling; KEGG: mmu04350; PMID 26893264
- Bmp8a (Bone morphogenetic protein 8A): listed by CellChatDB v2, LIANA mouse consensus; BMP signalling; secreted signaling; KEGG: mmu04350; PMID 26893264
- Bmp8b (Bone morphogenetic protein 8B): listed by CellChatDB v2; BMP signalling; secreted signaling; KEGG: mmu04350; PMID 26893264
- Inhba+Inhbb: listed by LIANA mouse consensus